Organism: Homo sapiens
Location: Cell membrane; Multi-pass membrane protein
General function: Involved in transmembrane transport
Specific function: Transports Ca(2+) in exchange for either Li(+) or Na(+), explaining how Li(+) catalyzes Ca(2+) exchange. In contrast to other members of the family its function is independent of K(+)
Domains: Na_Ca_ex (PF01699)

Associated metabolites
Calcium; Sodium; Lithium

Gene Ontology
Component: integral to membrane; cell part; intrinsic to membrane; membrane part
Process: transmembrane transport; transport; establishment of localization

References
PMID 14702039, PMID 15489334, PMID 16541075, PMID 15060069

Protein: Sodium/potassium/calcium exchanger 6 (gene SLC24A6, UniProt Q6J4K2, HMDBP07836, locus 12q24.13); also called Na(+)/K(+)/Ca(2+)-exchange protein 6, Solute carrier family 24 member 6